Glutathione (GSH) is a tripeptide (gamma-Glu-Cys-Gly), which is present in high concentration in most living cells from microorganisms to man. The biological importance of GSH is mainly related to the free sulphydryl moiety of Cys residue. Which confers unique redox (Eo= -0.24) and nucleophilic properties. GSH servers a pivotal role in numerous and very diverse cellular functions, including free radical scavenging, redox reactions, formation of deoxyribonucleotides,
detoxication of xenobiotics, amino acid transport and leukotriene biosynthesis (in eukaryotes), and many others. Main forms of GSH include:
(i) reduced GSH,
(ii) oxidized GSSG and
(iii) mixed disulfides: mostly GSS-protein and GSSR (R = suitable residue such as cysteine or CoASH). For example, CoASSG is a major component of the CoA pool in yeast and E. coli (Loewen 1981)
(iv) thiol esters, which function as intermediates in metabolism of certain compounds, such as methylglyoxal and formaldehyde

Under unstressed physiological conditions much of the thipeptide is present in the free reduced form. In E. coli GSH content is very high and accounts for more than 1% of dry cell weight. The concentration of oxidized form is usually much smaller, with the GSH/GSSG ratio generally being greater than 50. This balance is maintained by GSH reductase (at the expense of NADPH), ensuring a cellular environment where essential sulphygryl groups of key enzymes and co-enzymes are protected. The opposite conversion of GSH to GSSH can be catalyzed by:
- GSH peroxidase, which eliminates H2O2 and organic peroxides
- GSH transhydrogenases - a group of enzymes involved in thiol-disulphide exchanges (protein disulphide isomerase, thiol-transferase, thiol-disulphide oxidoreductase). The majority of these activities have not been associated with any sequences yet, and are not encoded in this SS
- or be caused by non-enzymic processes

GSH-related enzymes can be grouped into those concerned with:

- biosynthesis and degradation (encoded in SS: “Glutathione: gamma-glutamyl cycle”)
- reduction and oxidation (encoded in this SS)
- conjugation and those in which GSH serves as a cofactor (encoded in SS: “Glutathione: Non-redox reactions”, “Glutathione-dependent pathway of formaldehyde detoxification”, and others)

References

Penninckx MJ, Elskens MT. 1993. Metabolism and functions of glutathione in micro-organisms. Advances in microbial physiology (Adv Microb Physiol) 1993;34:239-301. PMID: 8095770

Fahey RC, Sundquist AR. 1991. Evolution of glutathione metabolism. Advances in enzymology and related areas of molecular biology, 64:1-53. PMID: 1675828

Greer S, Perham RN. 1986. Glutathione reductase from Escherichia coli: cloning and sequence analysis of the gene and relationship to other flavoprotein disulfide oxidoreductases. Biochemistry, 25(9):2736-42

Perry AC, Ni Bhriain N, Brown NL, Rouch DA. 1991. Molecular characterization of the gor gene encoding glutathione reductase from Pseudomonas aeruginosa: determinants of substrate specificity among pyridine nucleotide-disulphide oxidoreductases. Mol Microbiol, 5(1):163-71

Gopal S, Borovok I, Ofer A, Yanku M, Cohen G, Goebel W, Kreft J, Aharonowitz Y. 2005. A multidomain fusion protein in Listeria monocytogenes catalyzes the two primary activities for glutathione biosynthesis. J Bacteriol. 2005 Jun;187(11):3839-47

Vergauwen B, Pauwels F, Vaneechoutte M, Van Beeumen JJ. Exogenous glutathione completes the defense against oxidative stress in Haemophilus influenzae. J Bacteriol. 2003 Mar;185(5):1572-81

Fernandes AP, Holmgren A; "Glutaredoxins: Glutathione-dependent redox enzymes with functions far beyond a simple thioredoxin backup system"; Antioxidants and Redox Signaling. Vol 6(1). 63-74. 2004

Fomenko, D. E. and V. N. Gladyshev (2002). "CxxS: fold-independent redox motif revealed by genome-wide searches for thiol/disulfide oxidoreductase function." Protein Sci 11(10): 2285-96

Li, K., S. Hein, et al. (2004). "The glutathione-glutaredoxin system in Rhodobacter capsulatus: part of a complex regulatory network controlling defense against oxidative stress." J Bacteriol 186(20): 6800-8

Baek, H., J. Lim, et al. (2004). "Oxidative-stress-related proteome changes in Helicobacter pylori-infected human gastric mucosa." Biochem J 379: 291-299

These are the curators' notes on the SEED subsystem Glutathione: Redox cycle.